Organism: Toxoplasma gondii ME49
Source: Library of Apicomplexan Metabolic Pathways (LAMP)

Enzymes:
- Pyridine nucleotide transhydrogenase; EC Number: 1.6.1.2; Gene id: TGME49_301210; Protein localisation: Apicoplast; Localisation data source: Previous publication
- Pyridine nucleotide transhydrogenase; EC Number: 1.6.1.2; Gene id: TGME49_318650
- Nicotinate phosphoribosyltransferase; EC Number: 2.4.2.11; Gene id: TGME49_208530; Protein localisation: Cytosol; Localisation data source: Previous publication
- NAD+ kinase; EC Number: 2.7.1.23; Gene id: TGME49_244700
- Nicotinate-nucleotide adenylyltransferase; EC Number: 2.7.7.18; Gene id: TGME49_305840
- Nicotinamidase; EC Number: 3.5.1.19; Gene id: TGME49_281990
- NAD+ synthase; EC Number: 6.3.5.1; Gene id: TGME49_269800

This is the pathway Nicotinate and nicotinamide metabolism

Nicotinic acid (anionic form: nicotinate) is also known as niacin or vitamin B3. Nicotinamide is the amide derivative of nicotinic acid. Nicotinate and nicotinamide are essential for organisms as the precursors for generation of coenzymes, NAD+ and NADP+, which are essential for redox reactions and carry electrons from one reaction to another. They therefore exist in oxidised (NAD(P)+) and reduced (NAD(P)H) forms. These coenzymes are crucial for many metabolic pathways including glycolysis, TCA cycle, pentose phosphate cycle, fatty acid biosynthesis and metabolism pathways and many others. The apicomplexans such as Plasmodium falciparum and Toxoplasma gondii cannot synthesise nicotinate and nicotinamide de novo, but, they can salvage it from host or extracellular medium. These organisms can incorporate salvaged vitamin B3 derivatives to synthesise NAD+ and NADP+. Both P. falciparum and T. gondii possesses the genes for the enzymes which catalyse generation of NAD+ and NADP+ from nicotinate salvaged from host. In addition, both of them possess the enzyme nicotinamidase suggesting that nicotinamide can also be salvaged for NAD(P)+ generation. Time-dependent transcription of P. falciparum genes coding these enzymes are available (http://malaria.ucsf.edu/comparison/index.php) and was analysed [1]. The study conducted by Zerez and Ginsburg demonstrated 10-fold increase in NAD+ content and more than 3-fold difference in nicotinate phosphoribosyltransferase activity in P. falciparum-infected erythrocytes compared to uninfected erythrocytes. The nicotinamidase activity was undetectable in uninfected samples and very high levels of activity were observed in infected erythrocytes demonstrating Plasmodium’s ability to utilise nicotinamide from host/medium and synthesise nicotinate. The genes encoding enzymes nicotinamide phosphoribosyltransferase and NAD pyrophosphorylase was not identified in either P. falciparum or T. gondii genomes. The 3.5-fold increase in nicotinamide phosphoribosyltransferase activity was seen in infected erythrocytes, although the activity is about 1/65th of that of nicotinate phosphoribosyltransferase activity [2]. The difference in the activity of NAD pyrophosphorylase is not significant between uninfected and infected samples. It is not known whether P. falciparum possess these enzymes or whether P. falciparum nicotinate phosphoribosyltransferase enzyme can also accept nicotinamide as substrate in higher nicotinamide concentrations. These enzymes were not included in MPMP pathway of nicotinate and nicotinamide metabolism. As these two enzymes are not present in T. gondii genome and no biochemical evidence is yet available for T. gondii, they are not incorporated into the pathway below.

Sources and fates of metabolites:
- substrate Nicotinate, from Host
- substrate Nicotinamide, from Host
- substrate PRPP, from Pentose phosphate cycle
- substrate Glutamine, from Glutamate metabolism
- product Glutamate, used in Glutamate metabolism
